One subsystem of OptFlux repository model iWV1314, a genome-scale metabolic model of an organism that the file does not name: 15 reactions and 11 genes.

- L-aspartate_C4H7NO4 => beta-alanine_C3H7NO2 + CO2_CO2 in the cytosol. Aspartate 1-decarboxylase (EC 4.1.1.11), no gene assigned.
- (R)-pantoate_C6H12O4 + ATP_C10H16N5O13P3 + beta-alanine_C3H7NO2 => AMP_C10H14N5O7P + (R)-pantothenate_C9H17NO5 + diphosphate_H4O7P2 in the cytosol. Pantoate--beta-alanine ligase (EC 6.3.2.1), encoded by AO090026000745.
- (R)-pantothenate_C9H17NO5 + ATP_C10H16N5O13P3 => ADP_C10H15N5O10P2 + (R)-4'-phosphopantothenate_C9H18NO8P in the cytosol. Pantothenate kinase (EC 2.7.1.33), encoded by AO090020000205.
- CTP_C9H16N3O14P3 + L-cysteine_C3H7NO2S + (R)-4'-phosphopantothenate_C9H18NO8P => N-((R)-4'-phosphopantothenoyl)-L-cysteine_C12H23N2O8PS + CMP_C9H14N3O8P + diphosphate_H4O7P2 in the cytosol. Phosphopantothenate-cysteine ligase (EC 6.3.2.5), encoded by AO090020000202.
- N-((R)-4'-phosphopantothenoyl)-L-cysteine_C12H23N2O8PS => pantetheine 4'-phosphate_C11H23N2O7PS + CO2_CO2 in the cytosol. Phosphopantothenate-cysteine ligase (EC 4.1.1.36), encoded by AO090020000202.
- pantetheine 4'-phosphate_C11H23N2O7PS + ATP_C10H16N5O13P3 => diphosphate_H4O7P2 + dephospho-CoA_C21H35N7O13P2S in the cytosol. Pantetheine-phosphate adenylyltransferase (EC 2.7.7.3), no gene assigned.
- ATP_C10H16N5O13P3 + dephospho-CoA_C21H35N7O13P2S => coenzyme A_C21H36N7O16P3S + ADP_C10H15N5O10P2 in the cytosol. Dephospho-CoA kinase (EC 2.7.1.24), encoded by AO090003001319.
- coenzyme A_C21H36N7O16P3S => acyl-carrier protein_HSR + adenosine 3',5'-bisphosphate_C10H15N5O10P2 in the cytosol. 4-phosphopantetheinyl transferase (EC 2.7.8.7), encoded by AO090206000106.
- (R)-3-methyl-2-oxobutanoate_C5H8O3 + 5,10-methylenetetrahydrofolate_C20H23N7O6 => tetrahydrofolate_C19H23N7O6 + 2-dehydropantoate_C6H10O4 in the mitochondria. 3-methyl-2-oxobutanoate hydroxymethyltransferase (EC 2.1.2.11), encoded by AO090001000594.
- NADPH_C21H30N7O17P3 + 2-dehydropantoate_C6H10O4 => NADP(+)_C21H28N7O17P3 + (R)-pantoate_C6H12O4 in the mitochondria. Ketol-acid reductoisomerase (EC 1.1.1.169), encoded by AO090701000557.
- 5,10-methylenetetrahydrofolate_C20H23N7O6 + (R)-3-methyl-2-oxobutanoate_C5H8O3 => tetrahydrofolate_C19H23N7O6 + 2-dehydropantoate_C6H10O4 in the cytosol. 3-methyl-2-oxobutanoate hydroxymethyltransferase (EC 2.1.2.11), encoded by AO090005000300.
- 2-dehydropantoate_C6H10O4 + NADPH_C21H30N7O17P3 => (R)-pantoate_C6H12O4 + NADP(+)_C21H28N7O17P3 in the cytosol. 2-dehydropantoate 2-reductase (EC 1.1.1.169), encoded by AO090009000600.
- 2-dehydropantoate_C6H10O4 + NADPH_C21H30N7O17P3 => (R)-pantoate_C6H12O4 + NADP(+)_C21H28N7O17P3 in the cytosol. 2-dehydropantoate 2-reductase (EC 1.1.1.169), encoded by AO090012000235.
- 2-dehydropantoate_C6H10O4 + NADPH_C21H30N7O17P3 => (R)-pantoate_C6H12O4 + NADP(+)_C21H28N7O17P3 in the cytosol. 2-dehydropantoate 2-reductase (EC 1.1.1.169), encoded by AO090020000112.
- coenzyme A_C21H36N7O16P3S => adenosine 3',5'-bisphosphate_C10H15N5O10P2 + acyl-carrier protein_HSR in the mitochondria. 4-phosphopantetheinyl transferase (EC 2.7.8.7), encoded by AO090206000106.

Subsystem: Coenzyme A and pantothenate biosynthesis